Caption: Dietary sources and general metabolic pathway for omega-6 and omega-3 polyunsaturated fatty acids, leading to proinflammatory and anti-inflammatory products respectively.
Paper: Omega-3 fatty acids for breast cancer prevention and survivorship. Carol J Fabian, et al. Breast Cancer Res. 2015;17(1):62. PMC4418048, F1
Pathway figure: Dietary sources and general metabolic pathway for omega-6 and omega-3 polyunsaturated fatty acids, leading to proinflammatory and anti-inflammatory products respectively
